NCBP3
Organism: Homo sapiens
Identifier: Q53F19
Protein name: Nuclear cap-binding protein subunit 3

Regulation collected from pathway and interaction resources:
Signalling regulators without a cited paper, each acts on NCBP3: CHEK1 [PhosphoSite, iPTMnet]
CTCF (Transcriptional repressor CTCF) induces transcription of NCBP3 [DoRothEA-A, ENCODE-proximal, HOCOMOCO, JASPAR, ORegAnno, PAZAR, DoRothEA confidence A; PMID 22951020]
Phosphorylation at Ser100 by CHEK1 [PhosphoSite]
Binding partners, no direction known: KPNA4 [HINT, HuRI, IntAct; PMID 26382858, 32960270, 32296183]; LENG8 [HINT, HuRI, IntAct; PMID 26382858, 32960270, 32296183]; NCBP1 [HINT, IntAct; PMID 26382858, 32960270, 38175753, 22365833]; SNIP1 [HINT, IntAct, Lit-BM-17; PMID 33961781, 22365833, 26186194]; SRRT [ELM, HINT; PMID 29703953, 26382858, 32960270]

Intercellular roles and location: intracellular